Pathway figure: Schematic representation of some pathways and networks modified during strain improvement program according to results obtained after proteome comparison of NRRL 1951, Wis 54-1255, and AS-P-78 strains
Paper: Proteome Analysis of the Penicillin Producer Penicillium chrysogenum. Mohammad-Saeid Jami, et al. Mol Cell Proteomics. 2010 Jun;9(6):1182-1198. PMC2877979, F8
Possible Homo sapiens genes, matched automatically to the figure's text: MSD, CBS, CS

Caption: Schematic representation of some pathways and networks modified during strain improvement program according to results obtained after proteome comparison of NRRL 1951, Wis 54-1255, and AS-P-78 strains. Font size is in concordance with the protein amount observed by CC staining strength in the comparative proteome analyses. αAA, α-aminoadipic acid; BDA1, 1,4-butanediol diacrylate esterase (putative β-lactamase); CBS, cystathionine β-synthase; CS, cysteine synthase; FDH, formate dehydrogenase; GR, glutathione reductase; GT, glutathione S-transferase; M, mitochondrion; MSD, methylmalonate-semialdehyde dehydrogenase; N, nucleus; P, peroxisome; PenG, benzylpenicillin; PPP, pentose phosphate pathway; QO, quinone oxidoreductase; TCAC, tricarboxylic acid cycle; TPP, thiamin pyrophosphate.
